Organism: Homo sapiens

Regulation collected from pathway and interaction resources:
1. SOHLH1 (Spermatogenesis- and oogenesis-specific basic helix-loop-helix-containing protein 1) induces transcription of [this gene product] [SIGNOR; PMID 16690745]
2. Binding partners, no direction known: [this gene product] [IntAct, Lit-BM-17; PMID 26879157]

Intercellular roles and location: cell surface, ecm, extracellular, ligand, plasma membrane, plasma membrane transmembrane, receptor, secreted, transmembrane, transmembrane predicted

Target: ZP3
Identifier: P21754
Protein name: Zona pellucida sperm-binding protein 3